Organism: Homo sapiens
Category: Metabolic

Proteins:
Cytochrome P450 3A4 (CYP3A4, P08684)

Compounds and other labels in the diagram:
Cyclopentolate; Liver

Summary:
Metabolites of Cyclopentolate are predicted with biotransformer.

References:
PMID 35536252

Pathway: Cyclopentolate Predicted Metabolism Pathway (PW176195)